Heme O biosynthetic process (Mouse)
Organism: Mus musculus
Type: Gene Ontology causal activity model
Gene products: Alad, Alas1, Cox10, Cpox, Fech, Hmbs, Ppox, Urod, Uros

Steps, upstream to downstream:
1. 5-aminolevulinate synthase activity, enabled by Alas1 [PMID 24821812]
   hydron + succinyl-CoA(5-) + glycine zwitterion => carbon dioxide + coenzyme A(4-) + 5-ammoniolevulinate
   occurs in: mitochondrial matrix [PMID 33307066, PMID 34900592]
   part of: heme O biosynthetic process [PMID 33307066]
   small-molecule inhibitor (-): ferroheme b(2-)
   provides input for step 2 (transporter activity)
2. transporter activity
   ends in: cytosol
   output: 5-ammoniolevulinate
   part of: heme O biosynthetic process
   primary input: 5-ammoniolevulinate
   starts from: mitochondrial matrix
3. porphobilinogen synthase activity, enabled by Alad [PMID 14050799, PMID 5393940]
   5-ammoniolevulinate => water + hydron + porphobilinogen(1-)
   occurs in: cytosol [PMID 4981581]
   part of: heme O biosynthetic process [PMID 14050799, PMID 5393940]
4. hydroxymethylbilane synthase activity, enabled by Hmbs [PMID 6930671]
   water + porphobilinogen(1-) => ammonium + preuroporphyrinogen(8-)
   occurs in: cytosol [PMID 8563760]
   part of: heme O biosynthetic process [PMID 8563760]
5. uroporphyrinogen-III synthase activity, enabled by Uros [PMID 16314073, PMID 16532394]
   preuroporphyrinogen(8-) => water + uroporphyrinogen III(8-)
   occurs in: cytosol [PMID 24145442]
   part of: heme O biosynthetic process [PMID 16532394]
   provides input for step 6 (Urod uroporphyrinogen decarboxylase activity)
6. uroporphyrinogen decarboxylase activity, enabled by Urod [PMID 12297827]
   uroporphyrinogen III(8-) => carbon dioxide + coproporphyrinogen III(4-)
   occurs in: cytosol [PMID 12297827]
   part of: heme O biosynthetic process [PMID 17360334]
7. transporter activity
   ends in: mitochondrial intermembrane space
   output: coproporphyrinogen III(4-)
   part of: heme O biosynthetic process
   primary input: coproporphyrinogen III(4-)
   starts from: cytosol
8. coproporphyrinogen oxidase activity, enabled by Cpox [PMID 7607249, PMID 8407975]
   dioxygen + coproporphyrinogen III(4-) => hydrogen peroxide + carbon dioxide + protoporphyrinogen(2-)
   occurs in: mitochondrial intermembrane space [PMID 8407975]
   part of: heme O biosynthetic process [PMID 8407975]
9. protoporphyrinogen oxidase activity, oxygen as acceptor, enabled by Ppox [PMID 3346226, PMID 7607249, PMID 8554330]
   dioxygen + protoporphyrinogen(2-) => hydrogen peroxide + protoporphyrin(2-)
   occurs in: mitochondrial intermembrane space [PMID 2451512, PMID 2522396, PMID 3996415]
   part of: heme O biosynthetic process [PMID 3346226]
10. protoporphyrin ferrochelatase activity, enabled by Fech [PMID 15677551, PMID 2246229, PMID 7607249]
   protoporphyrin + iron(2+) + protoporphyrin(2-) => hydron + ferroheme b(2-)
   occurs in: mitochondrial matrix [PMID 30366982]
   part of: heme O biosynthetic process [PMID 15677551]
   small-molecule inhibitor (-): lead(0)
11. protoheme IX farnesyltransferase activity, enabled by Cox10 [PMID 16782876, PMID 8078902]
   water + 2-trans,6-trans-farnesyl diphosphate + ferroheme b(2-) => diphosphate(3-) + ferroheme o(2-)
   occurs in: mitochondrial matrix [PMID 16103131]
   part of: heme O biosynthetic process [PMID 12928484]
12. protoporphyrin(2-)
   output: transporter activity (part of heme O biosynthetic process; starts from mitochondrial intermembrane space; ends in mitochondrial matrix; primary input protoporphyrin(2-))